Curated model of A. baumannii ATCC 19606 (BioModels MODEL2406250008): Valine, leucine and isoleucine biosynthesis; rn01100 Metabolic pathways; rn01110 Biosynthesis of secondary metabolites
Organism: Acinetobacter baumannii ATCC 19606 = CIP 70.34 = JCM 6841
1 reaction and 1 gene.

1. L-Valine:pyruvate aminotransferase (R01215), EC 2.6.1.66
   Pyruvate + L-Valine <=> L-Alanine + 3-Methyl-2-oxobutanoic acid  (cytoplasm)
   Genes: PROKKA_03209